A compound

[Properties]
* Formula: C13H20O3
* Exact mass: 224.1412
* Mol weight: 224.2961

This compound is (+/-)-6-Hydroxy-3-oxo-alpha-ionol.
KEGG compound C04166
Also called: Vomifoliol

[Cross-references]
* PubChem: 6848
* ChEBI: 28258
* NIKKAJI: J2.747.122F
